CADM1-DLG1-MPP3-PIK3R1 complex
Homo sapiens, CORUM

MPP3 and Dlg, membrane-associated guanylate kinase homologs (MAGuK) proteins, connect CADM1 with p85 of PI3K by forming a multi-protein complex at the periphery of cells. These results suggest that trans-homophilic interaction mediated by CADM1 activates the PI3K pathway to reorganize the actin cytoskeleton and form epithelial cell structure.

Functions: regulation of substrate adhesion-dependent cell spreading
Cell line: Coca-2 cells
Purification: pull down
Reference: PMID 25268382

Subunits (4):
- CADM1 (cell adhesion molecule 1): Cell adhesion molecule 1
- DLG1 (discs large MAGUK scaffold protein 1): Disks large homolog 1
- MPP3 (MAGUK p55 scaffold protein 3): MAGUK p55 subfamily member 3
- PIK3R1 (phosphoinositide-3-kinase regulatory subunit 1): Phosphatidylinositol 3-kinase regulatory subunit alpha
